Complex: Trip(Br2)-Dp1-E2F1 complex
Species: Mus musculus
Database: CORUM
Functions: positive regulation of transcription, DNA-templated
Purification: anti bait coimmunoprecipitation
Reference: PMID 11331592

Subunits (3):
- E2f1 (E2F transcription factor 1): Transcription factor E2F1 
- Sertad2 (SERTA domain containing 2): SERTA domain-containing protein 2
- Tfdp1 (transcription factor Dp 1): Transcription factor Dp-1
